Organism: Burkholderia orbicola (strain MC0-3)

Sub-pathway: dTMP from thymine
Step 1 of 2: Thymidine phosphorylase, gene deoA (Bcenmc03_6716), UniProt B1KC83, EC 2.4.2.4
  thymidine + phosphate = 2-deoxy-alpha-D-ribose 1-phosphate + thymine [RHEA:16037]
  Evidence for the pathway: by sequence model

Pathway: dTMP biosynthesis via salvage pathway (pyrimidine metabolism) in Burkholderia orbicola (strain MC0-3).
